Curated chemical-gene interactions, Comparative Toxicogenomics Database
Organism: Gallus gallus

Interactions in context:
- the compound inhibits the reaction [Acrolein inhibits the reaction [Tetradecanoylphorbol Acetate results in increased expression of EPX mRNA]] (PMID 37806080)
- the compound inhibits the reaction [Acrolein inhibits the reaction [Tetradecanoylphorbol Acetate results in increased expression of EPX protein]] (PMID 37806080)
- the compound inhibits the reaction [Acrolein results in decreased expression of EPX mRNA] (PMID 37806080)
- the compound inhibits the reaction [Acrolein results in decreased expression of EPX protein] (PMID 37806080)
- the compound inhibits the reaction [Acrolein inhibits the reaction [Tetradecanoylphorbol Acetate results in increased expression of H3-3A mRNA]] (PMID 37806080)
- the compound inhibits the reaction [Acrolein results in decreased expression of H3-3A mRNA] (PMID 37806080)

Effects on cell and tissue processes:
- the compound affects the reaction [Acrolein affects the reaction [Tetradecanoylphorbol Acetate results in increased neutrophil extracellular trap]], in Neutrophils (PMID 37806080)
- the compound inhibits the reaction [Acrolein results in decreased neutrophil extracellular trap], in Neutrophils (PMID 37806080)

Compound: benzyloxycarbonyl-valyl-alanyl-aspartic acid (MeSH C517629)
